Organism: Homo sapiens
Source: UbiBrowser, known E3 ligase substrates

Substrates (15):
- ATR (ATR checkpoint kinase): PMID 29805624
- CABIN1 (calcineurin binding protein 1): PMID 18235241
- DUSP1 (dual specificity phosphatase 1): PMID 19117950
- EIF3F (eukaryotic translation initiation factor 3 subunit F): PMID 22199232
- FOXO1 (forkhead box O1): PMID 22199232
- FOXO3 (forkhead box O3): PMID 18235241
- KCNMB1 (potassium calcium-activated channel subfamily M regulatory beta subunit 1): PMID 24658274
- KLF4 (KLF transcription factor 4): PMID 28068319
- MYBPC3 (myosin binding protein C3): PMID 19850579
- MYC (MYC proto-oncogene, bHLH transcription factor): PMID 25944903
- MYOD1 (myogenic differentiation 1): PMID 19319192
- MYOG (myogenin): PMID 22199232
- MYOT (myotilin): PMID 15100091
- PPP3CB (protein phosphatase 3 catalytic subunit beta): PMID 18235241
- TNNI3 (troponin I3, cardiac type): PMID 22199232

E3 family: F-box
E3 ubiquitin ligase: FBXO32 (F-box protein 32)
